4',4'-dihydroxyechinenone = canthaxanthin + H2O
Rhea reaction RHEA:48268

Participants:
- 4',4'-dihydroxyechinenone: CHEBI:140676; formula C40H54O3, charge 0; SMILES CC1=C(/C=C/C(C)=C/C=C/C(C)=C/C=C/C=C(C)/C=C/C=C(C)/C=C/C2=C(C)C(O)(O)CCC2(C)C)C(C)(C)CCC1=O
- canthaxanthin: CHEBI:3362; formula C40H52O2, charge 0; SMILES CC1=C(/C=C/C(C)=C/C=C/C(C)=C/C=C/C=C(C)/C=C/C=C(C)/C=C/C2=C(C)C(=O)CCC2(C)C)C(C)(C)CCC1=O
- H2O [water]: CHEBI:15377; formula H2O, charge 0; SMILES O
Reaction SMILES (left to right): CC1=C(/C=C/C(C)=C/C=C/C(C)=C/C=C/C=C(C)/C=C/C=C(C)/C=C/C2=C(C)C(O)(O)CCC2(C)C)C(C)(C)CCC1=O>>CC1=C(/C=C/C(C)=C/C=C/C(C)=C/C=C/C=C(C)/C=C/C=C(C)/C=C/C2=C(C)C(=O)CCC2(C)C)C(C)(C)CCC1=O.[H]O[H]
Status: approved, chemically balanced.
Cross-references: MetaCyc RXN-18966
Comment: RHEA:48268 part of RHEA:55664

Literature: PMID:15659105
